Target: CCDC85A
Organism: Homo sapiens
Identifier: Q96PX6
Protein name: Coiled-coil domain-containing protein 85A

Regulation collected from pathway and interaction resources:
1. AR (Androgen receptor) regulates transcription of CCDC85A [HTRIdb; PMID 20610535]
2. Binding partners, no direction known: TP53BP2 [HINT, HuRI; PMID 33961781]

Intercellular roles and location: intracellular